DMSO (cpd08021) in ModelSEED biochemistry

formula C2H6OS, charge 0, mass 78.0; SMILES CS(C)=O; InChIKey IAZDPXIOMUYVGZ-UHFFFAOYSA-N

Synonyms: (CH3)2SO; (methanesulfinyl)methane; DIMETHYL SULFOXIDE; Dimethyl sulfoxide; Dimethylsulfoxid; S(O)Me2; dimethyl sulfoxide; dimethyl sulfur oxide

KEGG C11143; MetaCyc DMSO; ChEBI 28262; BiGG dmso

Formed in:
- DMSO [inside] <=> DMSO [outside] (rxn08358)
- H2O + Methyl sulfide + 2 Ferricytochrome c2 <=> 2 H+ + DMSO + 2 Ferrocytochrome c2 (rxn16342, EC 1.8.2.4)
- H2O + Methyl sulfide + mql7 <=> DMSO + Menaquinol (rxn16343, EC 1.8.5.3)
- H2O + Methyl sulfide + 2 Oxidized-cytochromes-c2 <=> 2 H+ + DMSO + 2 Reduced-cytochromes-c2 (rxn25825, EC 1.8.2.4)
- NADPH + O2 + H+ + Methyl sulfide => H2O + NADP + DMSO (rxn25826, EC 1.14.13.-, 1.14.13.M46)
- H2O + Methyl sulfide + a menaquinone <=> DMSO + a menaquinol (rxn49828)
- H2O + Methyl sulfide + 2 Fe(III)-[cytochrome c2] <=> 2 H+ + DMSO + 2 Fe(II)-[cytochrome c2] (rxn49936)
- NADH + O2 + H+ + Methyl sulfide => H2O + NAD + DMSO (rxn54379)
- H2O [outside] + Methyl sulfide [outside] + Menaquinones [inside] <=> DMSO [outside] + Menaquinols [inside] (rxn58471)
- H2O [outside] + Methyl sulfide [outside] + 2 Oxidized-cytochromes-c2 [inside] <=> 2 H+ [outside] + DMSO [outside] + 2 Reduced-cytochromes-c2 [inside] (rxn58703)
Consumed in:
- DMSO + Menaquinol 8 => H2O + Methyl sulfide + Menaquinone 8 (rxn08354)
- DMSO [inside] + Menaquinol 8 [outside] => H2O [inside] + Methyl sulfide [inside] + Menaquinone 8 [outside] (rxn08355)
- DMSO + 2-Demethylmenaquinol 8 => H2O + Methyl sulfide + 2-Demethylmenaquinone 8 (rxn08356)
- DMSO [inside] + 2-Demethylmenaquinol 8 [outside] => H2O [inside] + Methyl sulfide [inside] + 2-Demethylmenaquinone 8 [outside] (rxn08357)
- DMSO [inside] + mql7 [outside] <=> H2O [inside] + Methyl sulfide [inside] + Menaquinone 7 [outside] (rxn13692)
- DMSO [inside] + methymenaquinol 7 [outside] <=> H2O [inside] + Methyl sulfide [inside] + methylmenaquinone 7 [outside] (rxn13693)
- H2O + NAD + DMSO <=> NADH + H+ + Dimethyl sulfone (rxn16340, EC 1.8.1.17)
- DMSO + Menaquinols <=> H2O + Methyl sulfide + Menaquinones (rxn19546, EC 1.8.5.3)
- NADH + H+ + DMSO => H2O + NAD + Methyl sulfide (rxn25797, EC 1.6.98.-)
- NADPH + O2 + H+ + DMSO => H2O + NADP + Dimethyl sulfone (rxn25827, EC 1.14.13.-)
- 2 H+ + DMSO + 2 e- <=> H2O + Methyl sulfide (rxn26267)
- DMSO [outside] + a menaquinol [inside] <=> H2O [outside] + Methyl sulfide [outside] + a menaquinone [inside] (rxn49875)
- NADH + O2 + H+ + DMSO => H2O + NAD + Dimethyl sulfone (rxn54378)
- H+ + DMSO + NADH-P-OR-NOP <=> H2O + Methyl sulfide + NAD-P-OR-NOP (rxn59133)
- 2 H+ [outside] + DMSO [outside] + 2 e- [inside] <=> H2O [outside] + Methyl sulfide [outside] (rxn59169)